Curated chemical-gene interactions, Comparative Toxicogenomics Database
Organism: Azumapecten farreri

Effects on cell and tissue processes:
- [sodium arsenate affects fatty acid metabolic process] which results in increased abundance of the compound, in Gills (PMID 36459772)

Compound: pinellic acid (MeSH C478149)
